Possible Homo sapiens genes, matched automatically to the figure's text: TSPAN12, LRP5, FZD4

Caption: Schematic of Norrin deficiency causes deafness of ND patients through inactivating Wnt signal pathway. (A) When normal Norrin is existence, Norrin binds to the receptor complex FZD4/LRP5/TSPAN12 and Wnt signal pathway is activated, then transcription of the target genes turns on, thus maintaining the normal HCs and producing normal vascular system of the stria vascularum and hearing. (B) When Norrin is deficiency or mutation, which leads to destruction of Norrin/FZD4/LRP5/TSP12 complex and the failure of activation of Wnt pathway, which makes the key factors (marked with yellow and orange colors) of HCs be suppressed and HCs’ loss. At the same time, it induces the abnormal vascular system of the stria vascularum and then the lesions of the inner ear directly. And abnormal vascular system of the stria vascularum also can cause EH in some cases, then leads to EH related hearing loss. At last, all these three ways developed profound hearing loss.
Paper: Endolymphatic Hydrop Phenotype in Familial Norrie Disease Caused by Large Fragment Deletion of NDP. Yuerong Gong, et al. Front Aging Neurosci. 2022;14:771328. PMC9062296, F8
Pathway figure: Endolymphatic Hydrop Phenotype in Familial Norrie Disease Caused by Large Fragment Deletion of NDP
